MNXR195571: Selenate reductase

Reaction: selenite + MK-8 + H2O = Menaquinol 8 + selenate
Mass and charge balanced.
Compounds:
- selenite (MNXM1157; chebi:18212), O3Se, charge -2, SMILES O=[Se]([O-])[O-]
- MK-8 (MNXM1370053; chebi:205208), C51H72O2, charge 0, SMILES CC(C)=CCCC(C)=CCCC(C)=CCCC(C)=CCCC(C)=CCCC(C)=CCCC(C)=CCCC(C)=CCC1=C(C)C(=O)C2=C(C=CC=C2)C1=O
- H2O (WATER; mnx:WATER), H2O, charge 0, SMILES [H]O[H]
- Menaquinol 8 (MNXM1368769; biggM:mql8), C51H74O2, charge 0, SMILES CC(C)=CCCC(C)=CCCC(C)=CCCC(C)=CCCC(C)=CCCC(C)=CCCC(C)=CCCC(C)=CCC1=C(O)C2=C(C=CC=C2)C(O)=C1C
- selenate (MNXM2282; chebi:15075), O4Se, charge -2, SMILES O=[Se](=O)([O-])[O-]

The same reaction in each source database:
- BiGG SELR (Selenate reductase): H2O H2O + Menaquinone 8 + Selenite = Menaquinol 8 + Selenate
